Oxidized-Amicyanins (cpd27740) in ModelSEED biochemistry

formula H2CuN2R3S, charge 2; SMILES *[NH][Cu+2]([NH]*)[S]*

Synonyms: an oxidized amicyanin

MetaCyc Oxidized-Amicyanins

Consumed in:
- H2O + Methanamine + Oxidized-Amicyanins <=> NH3 + Formaldehyde + 2 H+ + Reduced-Amicyanins (rxn23809, EC 1.4.9.1)
- H2O + Methanamine + 2 Oxidized-Amicyanins <=> NH3 + Formaldehyde + 2 H+ + 2 Reduced-Amicyanins (rxn45002, EC 1.4.9.1)